Pathway figure: MicroRNA signaling in TGFBeta-induced apoptosis and fibrosis
Paper: Good and bad sides of TGFβ-signaling in myocardial infarction. Gerhild Euler. Front Physiol. 2015;6:66. PMC4349055, Figure 2
Possible Homo sapiens genes, matched automatically to the figure's text: TGFB2, TGFB3, TGFB1

Caption: MicroRNA signaling in TGFβ-induced apoptosis and fibrosis. Apoptosis induction after myocardial infarction has been shown to be mediated via TGFβ —microRNA—SMAD signaling. Influence of microRNAs on fibrosis has been shown via enhancement of collagen synthesis and EndMT. Red arrows indicate enhancement or reduction of the respective signaling molecule. Indicates negative/reducing influence of this pathway.
